Organism: Cupriavidus taiwanensis (strain DSM 17343 / BCRC 17206 / CCUG 44338 / CIP 107171 / LMG 19424 / R1) (Ralstonia taiwanensis (strain LMG 19424))

Member: Acyl carrier protein, gene acpP (RALTA_A2069), UniProt B3R210
  Location: Cytoplasm
  Function: Carrier of the growing fatty acid chain in fatty acid biosynthesis.
  Evidence for the pathway: by sequence model
Member: Beta-ketoacyl-[acyl-carrier-protein] synthase III, gene fabH (RALTA_A2072), UniProt B3R213, EC 2.3.1.180
  malonyl-[ACP] + acetyl-CoA + H(+) = 3-oxobutanoyl-[ACP] + CO2 + CoA [RHEA:12080]
  Location: Cytoplasm
  Function: Catalyzes the condensation reaction of fatty acid synthesis by the addition to an acyl acceptor of two carbons from malonyl-ACP. Catalyzes the first condensation reaction which initiates fatty acid synthesis and may therefore play a role in governing the total rate of fatty acid production. Possesses both acetoacetyl-ACP synthase and acetyl transacylase activities. Its substrate specificity determines the biosynthesis of branched-chain and/or straight-chain of fatty acids.
  Evidence for the pathway: by sequence model

Pathway: fatty acid biosynthesis (lipid metabolism) in Cupriavidus taiwanensis (strain DSM 17343 / BCRC 17206 / CCUG 44338 / CIP 107171 / LMG 19424 / R1) (Ralstonia taiwanensis (strain LMG 19424)).
